Category: DNA mismatch repair MutS
Organism: Homo sapiens
Source: UniProt family, family

Members (5):
- MSH2, MSH3, MSH4, MSH5, MSH6